COP1
Organism: Homo sapiens
Identifier: Q8NHY2
Protein name: E3 ubiquitin-protein ligase COP1

Regulation collected from pathway and interaction resources:
- TP53 (Cellular tumor antigen p53) activates COP1 [BioGRID, HINT, HPRD, IntAct, SPIKE, Wang; PMID 23736031, 15103385, 21625211, 29379285, 36650277, 18431400, 16713569]
- COP1 (E3 ubiquitin-protein ligase COP1) inhibits COP1 [HINT, HPRD, Lit-BM-17, SIGNOR; PMID 16931761, 21135113, 23289756, 27041596, 12615916, 19805145]
- TRIB3 (Tribbles homolog 3) activates COP1 [BioGRID, HINT, SIGNOR; PMID 31125554, 32707033, 33961781, 16794074]
- ATM (Serine-protein kinase ATM) inhibits COP1 [NCI-PID, PhosphoSite, RLIMS-P, Reactome, SIGNOR, Wang, iPTMnet; PMID 16931761, 20843328, 25957415]
- BIRC6+RPS27A complex activates COP1 [SIGNOR; PMID 34199813]
- BIRC6+UBA52 complex activates COP1 [SIGNOR; PMID 34199813]
- BIRC6+UBB complex activates COP1 [SIGNOR; PMID 34199813]
- BIRC6+UBC complex activates COP1 [SIGNOR; PMID 34199813]
- MTA1 (Metastasis-associated protein MTA1) inhibits COP1 [SIGNOR; PMID 19805145]
- RPS27A+UBE2A complex activates COP1 [SIGNOR; PMID 34199813]
- RPS27A+UBE2B complex activates COP1 [SIGNOR; PMID 34199813]
- RPS27A+UBE2C complex activates COP1 [SIGNOR; PMID 34199813]
- RPS27A+UBE2D1 complex activates COP1 [SIGNOR; PMID 34199813]
- RPS27A+UBE2D2 complex activates COP1 [SIGNOR; PMID 34199813]
- RPS27A+UBE2D3 complex activates COP1 [SIGNOR; PMID 34199813]
- RPS27A+UBE2D4 complex activates COP1 [SIGNOR; PMID 34199813]
- RPS27A+UBE2E1 complex activates COP1 [SIGNOR; PMID 34199813]
- RPS27A+UBE2E2 complex activates COP1 [SIGNOR; PMID 34199813]
- RPS27A+UBE2E3 complex activates COP1 [SIGNOR; PMID 34199813]
- RPS27A+UBE2G1 complex activates COP1 [SIGNOR; PMID 34199813]
- RPS27A+UBE2G2 complex activates COP1 [SIGNOR; PMID 34199813]
- RPS27A+UBE2H complex activates COP1 [SIGNOR; PMID 34199813]
- RPS27A+UBE2I complex activates COP1 [SIGNOR; PMID 34199813]
- RPS27A+UBE2J1 complex activates COP1 [SIGNOR; PMID 34199813]
- RPS27A+UBE2J2 complex activates COP1 [SIGNOR; PMID 34199813]
- RPS27A+UBE2K complex activates COP1 [SIGNOR; PMID 34199813]
- RPS27A+UBE2L3 complex activates COP1 [SIGNOR; PMID 34199813]
- RPS27A+UBE2L5 complex activates COP1 [SIGNOR; PMID 34199813]
- RPS27A+UBE2L6 complex activates COP1 [SIGNOR; PMID 34199813]
- RPS27A+UBE2M complex activates COP1 [SIGNOR; PMID 34199813]
- RPS27A+UBE2N complex activates COP1 [SIGNOR; PMID 34199813]
- RPS27A+UBE2NL complex activates COP1 [SIGNOR; PMID 34199813]
- RPS27A+UBE2Q1 complex activates COP1 [SIGNOR; PMID 34199813]
- RPS27A+UBE2Q2 complex activates COP1 [SIGNOR; PMID 34199813]
- RPS27A+UBE2R2 complex activates COP1 [SIGNOR; PMID 34199813]
- RPS27A+UBE2S complex activates COP1 [SIGNOR; PMID 34199813]
- RPS27A+UBE2T complex activates COP1 [SIGNOR; PMID 34199813]
- RPS27A+UBE2U complex activates COP1 [SIGNOR; PMID 34199813]
- RPS27A+UBE2V1 complex activates COP1 [SIGNOR; PMID 34199813]
- RPS27A+UBE2V2 complex activates COP1 [SIGNOR; PMID 34199813]
- RPS27A+UBE2W complex activates COP1 [SIGNOR; PMID 34199813]
- RPS27A+UBE2Z complex activates COP1 [SIGNOR; PMID 34199813]
- UBA52+UBE2A complex activates COP1 [SIGNOR; PMID 34199813]
- UBA52+UBE2B complex activates COP1 [SIGNOR; PMID 34199813]
- UBA52+UBE2C complex activates COP1 [SIGNOR; PMID 34199813]
- UBA52+UBE2D1 complex activates COP1 [SIGNOR; PMID 34199813]
- UBA52+UBE2D2 complex activates COP1 [SIGNOR; PMID 34199813]
- UBA52+UBE2D3 complex activates COP1 [SIGNOR; PMID 34199813]
- UBA52+UBE2D4 complex activates COP1 [SIGNOR; PMID 34199813]
- UBA52+UBE2E1 complex activates COP1 [SIGNOR; PMID 34199813]
- UBA52+UBE2E2 complex activates COP1 [SIGNOR; PMID 34199813]
- UBA52+UBE2E3 complex activates COP1 [SIGNOR; PMID 34199813]
- UBA52+UBE2G1 complex activates COP1 [SIGNOR; PMID 34199813]
- UBA52+UBE2G2 complex activates COP1 [SIGNOR; PMID 34199813]
- UBA52+UBE2H complex activates COP1 [SIGNOR; PMID 34199813]
- UBA52+UBE2I complex activates COP1 [SIGNOR; PMID 34199813]
- UBA52+UBE2J1 complex activates COP1 [SIGNOR; PMID 34199813]
- UBA52+UBE2J2 complex activates COP1 [SIGNOR; PMID 34199813]
- UBA52+UBE2K complex activates COP1 [SIGNOR; PMID 34199813]
- UBA52+UBE2L3 complex activates COP1 [SIGNOR; PMID 34199813]
- UBA52+UBE2L5 complex activates COP1 [SIGNOR; PMID 34199813]
- UBA52+UBE2L6 complex activates COP1 [SIGNOR; PMID 34199813]
- UBA52+UBE2M complex activates COP1 [SIGNOR; PMID 34199813]
- UBA52+UBE2N complex activates COP1 [SIGNOR; PMID 34199813]
- UBA52+UBE2NL complex activates COP1 [SIGNOR; PMID 34199813]
- UBA52+UBE2Q1 complex activates COP1 [SIGNOR; PMID 34199813]
- UBA52+UBE2Q2 complex activates COP1 [SIGNOR; PMID 34199813]
- UBA52+UBE2R2 complex activates COP1 [SIGNOR; PMID 34199813]
- UBA52+UBE2S complex activates COP1 [SIGNOR; PMID 34199813]
- UBA52+UBE2T complex activates COP1 [SIGNOR; PMID 34199813]
- UBA52+UBE2U complex activates COP1 [SIGNOR; PMID 34199813]
- UBA52+UBE2V1 complex activates COP1 [SIGNOR; PMID 34199813]
- UBA52+UBE2V2 complex activates COP1 [SIGNOR; PMID 34199813]
- UBA52+UBE2W complex activates COP1 [SIGNOR; PMID 34199813]
- UBA52+UBE2Z complex activates COP1 [SIGNOR; PMID 34199813]
- UBB+UBE2A complex activates COP1 [SIGNOR; PMID 34199813]
- UBB+UBE2B complex activates COP1 [SIGNOR; PMID 34199813]
- UBB+UBE2C complex activates COP1 [SIGNOR; PMID 34199813]
- UBB+UBE2D1 complex activates COP1 [SIGNOR; PMID 34199813]
- UBB+UBE2D2 complex activates COP1 [SIGNOR; PMID 34199813]
- UBB+UBE2D3 complex activates COP1 [SIGNOR; PMID 34199813]
- UBB+UBE2D4 complex activates COP1 [SIGNOR; PMID 34199813]
- UBB+UBE2E1 complex activates COP1 [SIGNOR; PMID 34199813]
- UBB+UBE2E2 complex activates COP1 [SIGNOR; PMID 34199813]
- UBB+UBE2E3 complex activates COP1 [SIGNOR; PMID 34199813]
- UBB+UBE2G1 complex activates COP1 [SIGNOR; PMID 34199813]
- UBB+UBE2G2 complex activates COP1 [SIGNOR; PMID 34199813]
- UBB+UBE2H complex activates COP1 [SIGNOR; PMID 34199813]
- UBB+UBE2I complex activates COP1 [SIGNOR; PMID 34199813]
- UBB+UBE2J1 complex activates COP1 [SIGNOR; PMID 34199813]
- UBB+UBE2J2 complex activates COP1 [SIGNOR; PMID 34199813]
- UBB+UBE2K complex activates COP1 [SIGNOR; PMID 34199813]
- UBB+UBE2L3 complex activates COP1 [SIGNOR; PMID 34199813]
- UBB+UBE2L5 complex activates COP1 [SIGNOR; PMID 34199813]
- UBB+UBE2L6 complex activates COP1 [SIGNOR; PMID 34199813]
- UBB+UBE2M complex activates COP1 [SIGNOR; PMID 34199813]
- UBB+UBE2N complex activates COP1 [SIGNOR; PMID 34199813]
- UBB+UBE2NL complex activates COP1 [SIGNOR; PMID 34199813]
- UBB+UBE2Q1 complex activates COP1 [SIGNOR; PMID 34199813]
- UBB+UBE2Q2 complex activates COP1 [SIGNOR; PMID 34199813]
- UBB+UBE2R2 complex activates COP1 [SIGNOR; PMID 34199813]
- UBB+UBE2S complex activates COP1 [SIGNOR; PMID 34199813]
- UBB+UBE2T complex activates COP1 [SIGNOR; PMID 34199813]
- UBB+UBE2U complex activates COP1 [SIGNOR; PMID 34199813]
- UBB+UBE2V1 complex activates COP1 [SIGNOR; PMID 34199813]
- UBB+UBE2V2 complex activates COP1 [SIGNOR; PMID 34199813]
- UBB+UBE2W complex activates COP1 [SIGNOR; PMID 34199813]
- UBB+UBE2Z complex activates COP1 [SIGNOR; PMID 34199813]
- UBC+UBE2A complex activates COP1 [SIGNOR; PMID 34199813]
- UBC+UBE2B complex activates COP1 [SIGNOR; PMID 34199813]
- UBC+UBE2C complex activates COP1 [SIGNOR; PMID 34199813]
- UBC+UBE2D1 complex activates COP1 [SIGNOR; PMID 34199813]
- UBC+UBE2D2 complex activates COP1 [SIGNOR; PMID 34199813]
- UBC+UBE2D3 complex activates COP1 [SIGNOR; PMID 34199813]
- UBC+UBE2D4 complex activates COP1 [SIGNOR; PMID 34199813]
- UBC+UBE2E1 complex activates COP1 [SIGNOR; PMID 34199813]
- UBC+UBE2E2 complex activates COP1 [SIGNOR; PMID 34199813]
- UBC+UBE2E3 complex activates COP1 [SIGNOR; PMID 34199813]
- UBC+UBE2G1 complex activates COP1 [SIGNOR; PMID 34199813]
- UBC+UBE2G2 complex activates COP1 [SIGNOR; PMID 34199813]
- UBC+UBE2H complex activates COP1 [SIGNOR; PMID 34199813]
- UBC+UBE2I complex activates COP1 [SIGNOR; PMID 34199813]
- UBC+UBE2J1 complex activates COP1 [SIGNOR; PMID 34199813]
- UBC+UBE2J2 complex activates COP1 [SIGNOR; PMID 34199813]
- UBC+UBE2K complex activates COP1 [SIGNOR; PMID 34199813]
- UBC+UBE2L3 complex activates COP1 [SIGNOR; PMID 34199813]
- UBC+UBE2L5 complex activates COP1 [SIGNOR; PMID 34199813]
- UBC+UBE2L6 complex activates COP1 [SIGNOR; PMID 34199813]
- UBC+UBE2M complex activates COP1 [SIGNOR; PMID 34199813]
- UBC+UBE2N complex activates COP1 [SIGNOR; PMID 34199813]
- UBC+UBE2NL complex activates COP1 [SIGNOR; PMID 34199813]
- UBC+UBE2Q1 complex activates COP1 [SIGNOR; PMID 34199813]
- UBC+UBE2Q2 complex activates COP1 [SIGNOR; PMID 34199813]
- UBC+UBE2R2 complex activates COP1 [SIGNOR; PMID 34199813]
- UBC+UBE2S complex activates COP1 [SIGNOR; PMID 34199813]
- UBC+UBE2T complex activates COP1 [SIGNOR; PMID 34199813]
- UBC+UBE2U complex activates COP1 [SIGNOR; PMID 34199813]
- UBC+UBE2V1 complex activates COP1 [SIGNOR; PMID 34199813]
- UBC+UBE2V2 complex activates COP1 [SIGNOR; PMID 34199813]
- UBC+UBE2W complex activates COP1 [SIGNOR; PMID 34199813]
- UBC+UBE2Z complex activates COP1 [SIGNOR; PMID 34199813]
- Signalling regulators without a cited paper, each acts on COP1: RIPK2 [PhosphoPoint]
- TP53 (Cellular tumor antigen p53) induces transcription of COP1 [DoRothEA-reviews, ExTRI, KEGG, DoRothEA confidence A; PMID 15103385, 15492238, 15861129, 19837670, 21403399]
- COP1 (E3 ubiquitin-protein ligase COP1) represses transcription of COP1 [TRRUST; PMID 20062082]
- FOXP3 (Forkhead box protein P3) regulates transcription of COP1 [HTRIdb; PMID 20554955]
- Phosphorylation at Ser387 by ATM [NCI-PID, PhosphoSite, RLIMS-P, Reactome, SIGNOR; PMID 16931761]
- Binding partners, no direction known: CUL4B [HINT, SPIKE; PMID 17041588, 31973889, 17145710]; DDB1 [HINT, SPIKE; PMID 17041588, 35271311, 17145710]; ETV1 [ELM, HINT; PMID 21572435, 33961781]; ETV4 [BioGRID, ELM; PMID 28373072, 21572435]; ETV5 [ELM, IntAct; PMID 21572435, 35140242]; JUN [DOMINO, HINT, HPRD, IntAct, LMPID, SPIKE; PMID 12615916, 14739464, 25609649, 33961781]; JUND [DOMINO, HINT, HPRD, LMPID, Lit-BM-17, SPIKE; PMID 12615916, 23289756]; SFN [HINT, IntAct; PMID 20843328, 21625211]; TRIB1 [HINT, Lit-BM-17; PMID 27041596, 32707033, 33961781, 25117710]; TRIB2 [HINT, IntAct; PMID 32707033, 33961781, 25311538]

Intercellular roles and location: intracellular